Organism: Homo sapiens
Location: Multi-pass membrane protein; Recycling endosome membrane
General function: Involved in transporter activity
Specific function: Acts as a sodium-independent DIDS-sensitive anion exchanger mediating bicarbonate, chloride, sulfate and oxalate transport. May play a role in the maintenance of the electrolyte and acid-base homeostasis in the kidney, by acting as a distal excretory segment-specific anion exchanger. Plays a major role in gastric acid secretion
Domains: STAS (PF01740), Sulfate_transp (PF00916)

Associated metabolites
Hydrogen carbonate; Chloride ion; Sodium

Gene Ontology
Component: integral to membrane; intrinsic to membrane; membrane part; cell part
Function: transporter activity
Process: establishment of localization; transport; transmembrane transport

References
PMID 15489334, PMID 11834742, PMID 11829495, PMID 12736153, PMID 15956810, PMID 16524946, PMID 17504921

Protein: Anion exchange transporter (gene SLC26A7, UniProt Q8TE54, HMDBP05245, locus 8q23); also called Solute carrier family 26 member 7